MNXR163926: bacteriochlorophyllide c C-7(1)-hydroxylase

Reaction: 2 5'-deoxyadenosine (MNXM1103313) + (31R)-8,12-diethyl-71-hydroxybacteriochlorophyllide c (MNXM163619) + 2 L-methionine (MNXM738804) = 2 S-adenosyl-L-methionine (MNXM1363767) + (31R)-8,12-diethylbacteriochlorophyllide c (MNXM163620) + H2O (WATER)
Not balanced or not checked.
Compounds:
- 5'-deoxyadenosine (MNXM1103313; chebi:17319), C10H13N5O3, charge 0, SMILES C[C@H]1O[C@@H](N2C=NC3=C2N=CN=C3N)[C@H](O)[C@@H]1O
- (31R)-8,12-diethyl-71-hydroxybacteriochlorophyllide c (MNXM163619; metacycM:CPD-18874), C35H36MgN4O5, charge -2, SMILES CCC1=C(CO)C2=CC3=C([C@@H](C)O)C(C)=C4C(C)=C5[C@@H](C)[C@H](CCC(=O)[O-])C6=N5~[Mg]5(N7C(=CC1=N2~5)C(CC)=C1C(=O)[CH-]C6=C17)N34
- L-methionine (MNXM738804; chebi:57844), C5H11NO2S, charge 0, SMILES CSCC[C@H]([NH3+])C(=O)[O-]
- S-adenosyl-L-methionine (MNXM1363767; chebi:59789), C15H23N6O5S, charge 1, SMILES C[S+](CC[C@H]([NH3+])C(=O)[O-])C[C@H]1O[C@@H](N2C=NC3=C2N=CN=C3N)[C@H](O)[C@@H]1O
- (31R)-8,12-diethylbacteriochlorophyllide c (MNXM163620; metacycM:CPD-18860), C35H36MgN4O4, charge -2, SMILES CCC1=C(C)C2=CC3=C([C@@H](C)O)C(C)=C4C(C)=C5[C@@H](C)[C@H](CCC(=O)[O-])C6=N5~[Mg]5(N7C(=CC1=N2~5)C(CC)=C1C(=O)[CH-]C6=C17)N34
- H2O (WATER; mnx:WATER), H2O, charge 0, SMILES [H]O[H]
EC numbers: 1.17.98.2 (bacteriochlorophyllide c C-7(1)-hydroxylase)

The same reaction in each source database:
- MetaCyc RXN-18415: 2 S-adenosyl-L-methionine + (31R)-8,12-diethylbacteriochlorophyllide c + H2O => (31R)-8,12-diethylbacteriochlorophyllide e + 2 5'-deoxyadenosine + 2 L-methionine + 2 H+
